Organism: Homo sapiens
Source: PhosphoSitePlus regulatory sites

Modified sites with a known effect (6):
- Y546 phosphorylation: KYKQKPKyQVRWKII | function: molecular association, regulation | note: binds to an unidentfied 55 KD phosphorylated protein in vitro. | PMID 8798707
- Y561 phosphorylation: ESYEGNSyTFIDPTQ | function: activity, induced; molecular association, regulation | PMID 11513742; 15297464; 7730365
- Y699 phosphorylation: DPEGGVDyKNIHLEK | domain PK_Tyr_Ser-Thr | function: molecular association, regulation | protein binding: PIK3CB (induced) | PMID 1708091
- Y708 phosphorylation: NIHLEKKyVRRDSGF | domain PK_Tyr_Ser-Thr | function: activity, induced; molecular association, regulation | protein binding: STAT1 (induced) | PMID 9000134
- Y723 phosphorylation: SSQGVDTyVEMRPVS | domain PK_Tyr_Ser-Thr | function: molecular association, regulation | protein binding: CBL (induced) | PMID 10648820
- Y809 phosphorylation: DIMNDSNyIVKGNAR | domain PK_Tyr_Ser-Thr | function: activity, induced; phosphorylation | process: cell cycle regulation; transcription, altered; cell growth, altered | note: Substitution of T38A enhances Ets-1 rescue of CSFR  defective receptor (Y809F). | PMID 15217985; 15297464; 7526094; 8761310

Protein: CSF1R (colony stimulating factor 1 receptor)
Protein type: EC 2.7.10.1; KINASE; Kinase, protein; Membrane protein, integral; Oncoprotein; Protein kinase, TK; Protein kinase, tyrosine (receptor)
UniProt: P07333
